RPL19: pathway-derived functional interactions
Reactome functional interaction network. Organism: Homo sapiens.

- RPL19 acts on [catalysis, same complex, shared input] EEF1A1.
- RPL19 acts on [catalysis] EIF2S1, EIF2S2, EIF2S3.
- RPL19 acts on and is acted on by [catalysis, same complex, shared input] FAU, RPL10, RPL10A, RPL11, RPL12, RPL13, RPL13A, RPL14, RPL15, RPL17, RPL18, RPL18A, RPL21, RPL22, RPL23, RPL23A, RPL24, RPL26, RPL27, RPL27A, RPL28, RPL29, RPL3, RPL30, RPL31, RPL32, RPL34, RPL35, RPL35A, RPL36, RPL36A, RPL37, RPL37A, RPL38, RPL39, RPL4, RPL41, RPL5, RPL6, RPL7, RPL7A, RPL8, RPL9, RPLP0, RPLP1, RPLP2, RPS10, RPS11, RPS12, RPS13, RPS14, RPS15, RPS15A, RPS16, RPS17, RPS18, RPS19, RPS2, RPS20, RPS21, RPS23, RPS24, RPS25, RPS26, RPS27, RPS27A, RPS28, RPS29, RPS3, RPS3A, RPS4X, RPS4Y1, RPS5, RPS6, RPS7, RPS8, RPS9, RPSA, UBA52.
- RPL19 is acted on by [activation] DNAJC3, GRSF1.
- RPL19 is acted on by [catalysis, same complex, shared input] SECISBP2.
- RPL19 is acted on by [catalysis] SEC11A, SEC11C, SPCS1, SPCS2, SPCS3.
- RPL19 is functionally linked, without direction, to [same complex, shared input] CASC3, DDOST, EEFSEC, EIF4A3, EIF4G1, EIF5B, ETF1, GSPT1, GSPT2, IMPACT, MAGOH, MAGOHB, NCBP1, NCBP2, PABPC1, PPP2CA, PPP2R1A, PPP2R2A, RBM8A, RNPS1, RPN1, RPN2, SEC61B, SEC61G, SMG1, SMG5, SMG6, SMG7, SMG8, SMG9, SRP14, SRP19, SRP54, SRP68, SRP72, SRP9, SRPRA, SRPRB, SSR1, SSR2, SSR3, SSR4, TRAM1, UPF1, UPF2, UPF3A, UPF3B.
- RPL19 is functionally linked, without direction, to [same complex] EIF2AK4, GCN1.
- RPL19 is functionally linked, without direction, to [shared input] DCP1A, EEF2, EIF1AX, PNRC2.